CCT3 (SGD:S000003551)
GO-CAM causal activity model. Organism: Saccharomyces cerevisiae S288C.

Annotated activities:
- CCT3 acts in protein folding [PMID 16762366]
Other statements:
- CCT3 (contributes to ATP-dependent protein folding chaperone (part of protein folding; input ACT1)) [PMID 16762366]
- CCT3 (part of chaperonin-containing T-complex) [PMID 15704212]
- CCT3 (part of chaperonin-containing T-complex) [PMID 16762366]